Reaction: glycine + Chenodeoxyglycocholoyl-CoA = CoA + glycochenodeoxycholate
Not balanced or not checked.

The same reaction in each source database:
- ModelSEED: Glycine + Chenodeoxyglycocholoyl-CoA = CoA + 2 H+ + Chenodeoxyglycocholate

Names: Chenodeoxyglycocholoyl-CoA:glycine N-choloyltransferase; bile acid-CoA:amino acid N-acyltransferase
EC numbers: 2.3.1.65 (bile acid-CoA:amino acid N-acyltransferase)
Source identifiers: ModelSEED rxn03298
MetaNetX MNXR134478
